Strategies for enhancing mannose titer in K
Rewiring central metabolism in Komagataella phaffii for efficient mannose synthesis. Sijia Zhao, et al. Microb Cell Fact. 2026;25(NA). PMC12801476, F1

Strategies for enhancing mannose titer in K. phaffii. The mannose biosynthesis pathway was indicated by purple arrows, genes with cross mark indicated deletion, genes under the control of PGUT1 indicated attenuation, genes under the control of PTEF or PGAP indicated overexpression. The genes and corresponding proteins in the figure were listed as follows: zwf1, glucose-6-phosphate dehydrogenase; pfk1, phosphofructokinase 1; pfk2, phosphofructokinase 2; 1115, phosphomannose isomerase encoded by PAS_chr3_1115; yniC and ybiV, phosphatases from E. coli; 0019, 0754, and 0988, alditol dehydrogenases encoded by PAS_chr2-2_0019, PAS_chr4_0754, and PAS_chr4_0988, respectively
